Reaction: mithramycin = mithramycin DK
Not balanced or not checked.

The same reaction in each source database:
- KEGG: Mithramycin DK <=> Mithramycin
- ModelSEED: 2 H+ + Mithramycin DK = Plicamycin

Names: R09354

Source identifiers: KEGG R09354, ModelSEED rxn16195
MetaNetX MNXR112784
